Caption: Simplified diagram illustrating the biosynthetic pathways of the discussed plant secondary metabolites involved in pathogen defence. Cyanogenic glucosides, flavonoids and benzoxazanoids are all synthesised from the aromatic amino acids derived from shikimate. Saponins and terpenoids are synthesised via the melavonate or non-melavonate pathway in plants, which occur in the cytoplasm and plastids of plants respectively.
Paper: Role of Cereal Secondary Metabolites Involved in Mediating the Outcome of Plant-Pathogen Interactions. Lauren A. Du Fall, et al. Metabolites. 2011 Dec;1(1):64-78. PMC4012515, F1
Pathway figure: Simplified diagram illustrating the biosynthetic pathways of the discussed plant secondary metabolites involved in pathogen defence
